MNXR163906: reaction in the MetaNetX namespace

Reaction: iron(III)-biliverdine-IX alpha (MNXM1100875) + a reduced flavin (MNXM728238) = Fe(2+) (MNXM1370983) + biliverdin IXalpha (MNXM416) + an oxidized flavin (MNXM729100)
Not balanced or not checked.

The same reaction in each source database:
- MetaCyc RXN-18344: iron(III)-biliverdine-IX alpha + a reduced [NADPH-hemoprotein reductase] => (Z,Z)-biliverdin-IX alpha + Fe2+ + an oxidized [NADPH-hemoprotein reductase]
